MNXR104194: Galactose/N-acetylglucosamine 6-O-sulfotransferase, Golgi apparatus

Reaction: adenosine 3',5'-bisphosphate (MNXM1103458) + Keratan sulfate II biosynthesis, precursor 6 (MNXM12019) = 3'-phosphoadenylyl sulfate (MNXM1104555) + Keratan sulfate II biosynthesis, precursor 5 (MNXM12016)
Not balanced or not checked.
Compounds:
- adenosine 3',5'-bisphosphate (MNXM1103458; chebi:58343), C10H11N5O10P2, charge -4, SMILES NC1=NC=NC2=C1N=CN2[C@@H]1O[C@H](COP(=O)([O-])[O-])[C@@H](OP(=O)([O-])[O-])[C@H]1O
- Keratan sulfate II biosynthesis, precursor 6 (MNXM12019; biggM:ksii_core2_pre6)
- 3'-phosphoadenylyl sulfate (MNXM1104555; chebi:58339), C10H11N5O13P2S, charge -4, SMILES NC1=NC=NC2=C1N=CN2[C@@H]1O[C@H](COP(=O)([O-])OS(=O)(=O)[O-])[C@@H](OP(=O)([O-])[O-])[C@H]1O
- Keratan sulfate II biosynthesis, precursor 5 (MNXM12016; biggM:ksii_core2_pre5)

The same reaction in each source database:
- BiGG S6T1g (Galactose/N-acetylglucosamine 6-O-sulfotransferase, Golgi apparatus): H+ + Keratan sulfate II biosynthesis, precursor 6 + Adenosine 3',5'-bisphosphate = Keratan sulfate II biosynthesis, precursor 5 + 3'-Phosphoadenylyl sulfate
